Caption: The canonical pathway of assembly of the heterocyclic rings of biotin (A) and the B. subtilis enzymes of pimeloyl-thioester synthesis (B and C). Note that although the BioW reaction is well characterized (, ), the BioI cleavage of long-chain acyl-ACP substrates has not been shown to be catalytic in vitro (). Abbreviations: AON, 8-amino-7-oxononanoate; DAN, 2,8-amino-7-oxononanoate; SAM, S-adenosyl-l-methionine; AMTOD, S-adenosyl-2-oxo-4-thiomethylbutyrate; 5′-DOA, 5′-deoxyadenosine. In the literature 2,8-amino-7-oxononanoate is often informally called 7,8-diaminopelargonic acid (DAPA) and AON is often informally called KAPA.
Paper: A Canonical Biotin Synthesis Enzyme, 8-Amino-7-Oxononanoate Synthase (BioF), Utilizes Different Acyl Chain Donors in Bacillus subtilis and Escherichia coli. Miglena Manandhar, et al. Appl Environ Microbiol. 2018 Jan 1;84(1):e02084-17. PMC5734022, F1
Pathway figure: The canonical pathway of assembly of the heterocyclic rings of biotin (A) and the B
